Target: CD109
Organism: Homo sapiens
Identifier: Q6YHK3
Protein name: CD109 antigen

Regulation collected from pathway and interaction resources:
1. Signalling regulators without a cited paper, each acts on CD109: TGFB1 [EMBRACE, Fantom5, STRING, iTALK]
2. AR (Androgen receptor) regulates transcription of CD109 [HTRIdb; PMID 20610535]
3. FOXP3 (Forkhead box protein P3) regulates transcription of CD109 [HTRIdb; PMID 20554955]

Intercellular roles and location: cell surface, ecm, intracellular, plasma membrane, plasma membrane peripheral, receptor, transmembrane